Pathway figure: In vivo mechanistic action of E4orf1 in the white adipocyte
Paper: E4orf1 induction in adipose tissue promotes insulin-independent signaling in the adipocyte. Christine M. Kusminski, et al. Mol Metab. 2015 Oct;4(10):653-664. PMC4588421, F6
Text mining of the figure suggests these Homo sapiens genes: MAPK14, IRS1, MAPK9, MAPK11, PIK3CD, PIK3R3, MAPK12, IRS2, PIK3R4, PIK3CA, MAPK10, PIK3R5, AKT1, IRS4, MAPK8, MAPK13, MAPK1, MAPK3, AKT3, PIK3R6, PIK3CB, ADIPOQ, PIK3CG, AKT2

Caption: In vivo mechanistic action of E4orf1 in the white adipocyte. E4orf1 induction in WAT promotes inflammation, fibrosis, hypoxia and an increase in expression of several collagens. At the level of the white adipocyte, in the presence of excess insulin, the classical insulin signaling transduction pathway is activated to enhance p-Akt. In the absence of insulin, an induction in E4orf1 within the adipocyte can preserve activation of the insulin signaling pathway by triggering a Ras-ERK-MAPK branch of signaling that ultimately enhances p-Akt expression. Consequently at the whole-body level, E4orf1-Tg mice exhibit reduced body-weight gain under metabolic challenge, an increase in fasting-induced lipolysis, reduced adiponectin levels, protection from HFD-induced hepatic steatosis, in addition to key “insulin-sparing” effects during glucose tolerance testing.
